Regulon: PurR regulon
Species: Vibrio salmonicida LFI1238
Database: RegPrecise 3
Biological process: Purine metabolism
Effector: Hypoxanthine; Guanine
Regulator family: LacI
Regulator locus tag: VSAL_I1983
Regulog: PurR - Vibrionales
Regulator type: Transcription factor
Regulation mode: repressor
Size: 16 genes in 13 operons
Method: comparative genomics reconstruction; positions are relative to the first gene's start codon

Regulated operons:
Operon folD
  Site: AAGCAAACGTTTGCGT at -85 (score 6.2)
  folD (VSAL_I2209): Methylenetetrahydrofolate dehydrogenase (NADP+) (EC 1.5.1.5) / Methenyltetrahydrofolate cyclohydrolase (EC 3.5.4.9)
Operon fhs
  Site: ATGAAAACGATTGCGT at 45 (score 5)
  fhs (VSAL_I2184): Formate--tetrahydrofolate ligase (EC 6.3.4.3)
Operon purC
  Site: AAGCAATCGTTTGCTT at -92 (score 5.8)
  purC (VSAL_I1698): Phosphoribosylaminoimidazole-succinocarboxamide synthase (EC 6.3.2.6)
Operon purE-purK
  Site: ACGCAAACGTTTTCCT at -36 (score 5.7)
  purE (VSAL_I0081): Phosphoribosylaminoimidazole carboxylase catalytic subunit (EC 4.1.1.21)
  purK (VSAL_I0080): Phosphoribosylaminoimidazole carboxylase ATPase subunit (EC 4.1.1.21)
Operon purM-purN
  Site: ACGCAAACGTTTCCCT at -80 (score 5.6)
  purM (VSAL_I2390): Phosphoribosylformylglycinamidine cyclo-ligase (EC 6.3.3.1)
  purN (VSAL_I2391): Phosphoribosylglycinamide formyltransferase (EC 2.1.2.2)
Operon pyrD
  Site: AGACAAACGTTTGCAT at -246 (score 4.9)
  pyrD (VSAL_I1549): Dihydroorotate dehydrogenase (EC 1.3.3.1)
Operon gsk
  Site: TAGCAAACGTTTGCCT at -106 (score 5.7)
  gsk (VSAL_I1847): Inosine-guanosine kinase (EC 2.7.1.73)
Operon ushA
  Site: AAGTGAACGATTGCGT at -216 (score 4.6)
  ushA (VSAL_I0800): UDP-sugar hydrolase (EC 3.6.1.45); 5'-nucleotidase (EC 3.1.3.5)
Operon purL
  Site: ACGCAAACGGTTGCTT at -183 (score 5.9)
  purL (VSAL_I0750): Phosphoribosylformylglycinamidine synthase, synthetase subunit (EC 6.3.5.3) / Phosphoribosylformylglycinamidine synthase, glutamine amidotransferase subunit (EC 6.3.5.3)
Operon purT
  Site: AAGCAATCGTTTGCGT at -74 (score 5.8)
  purT (VSAL_I1686): Phosphoribosylglycinamide formyltransferase 2 (EC 2.1.2.-)
Operon upp
  Site: AGGGAAACGTTTGCGT at -161 (score 5.7)
  upp (VSAL_I2389): Uracil phosphoribosyltransferase (EC 2.4.2.9)
Operon cvpA-purF
  Site: AAGAAAACGTTTGCGT at -63 (score 6)
  cvpA (VSAL_I1079): Colicin V production protein
  purF (VSAL_I1080): Amidophosphoribosyltransferase (EC 2.4.2.14)
Operon glyA
  Site: ACGTAATCGTTTGCGT at -64 (score 5.5)
  glyA (VSAL_I0864): Serine hydroxymethyltransferase (EC 2.1.2.1)
